# The Uncharacterized Prokaryotic Membrane Protein-3 (UPMP3) Family (TC 9.B.397)

Transporter Classification Database family. Class 9: Incompletely Characterized Transport Systems; subclass 9.B: Putative transport proteins.

The Uncharacterized Prokaryotic Membrane Protein-3 (UPMP3) Family

The proteins of this family are small, ~150 aas with 4 TMSs in a 1 + 1 + 2 TMS arrangement. Most members appear to be derived from bacteria.